Pathway figure: Long Noncoding RNAs and Circular RNAs Regulate AKT and Its Effectors to Control Cell Functions of Cancer Cells
Paper: Long Noncoding RNAs and Circular RNAs Regulate AKT and Its Effectors to Control Cell Functions of Cancer Cells. Jen-Yang Tang, et al. Cells. 2022 Oct;11(19):2940. PMC9563963, F3
Automatic matches of the figure's words to Homo sapiens gene names (unchecked): PVT1, HOTTIP, CRNDE, HULC, CCAT2, NEAT1, H19, CERNA2, HNF1A-AS1, MALAT1, GAS5, HOTAIR, UCA1, PCAT1, SNHG1, PCAT6, TUG1, LINC-ROR, FILNC1, THORLNC, AKT1, AKT2, AKT3, CDKN2B-AS1, LOXL1-AS1, SPRY4-IT1, FOXD2-AS1, LUCAT1, LINC00312, FEZF1-AS1, PCGEM1, LNCARSR, AFAP1-AS1, LINC00462, CPS1-IT1, MIR31HG, MEG3, RPL13AP23

Caption: Schematic overview. AKT, its effectors, and all database lncRNAs mentioned were shown at the points of the AKT pathway that they were involved in, as shown in and . No FOXO-targeting lncRNA was available by LncTarD searching (13 June 2022).
